Focal adhesion
Rattus norvegicus pathway, WikiPathways WP188
Classified as: cell adhesion signaling pathway

Cell-matrix adhesions play essential roles in important biological processes including cell motility, cell proliferation, cell differentiation, regulation of gene expression and cell survival. At the cell-extracellular matrix contact points, specialized structures are formed and termed focal adhesions, where bundles of actin filaments are anchored to transmembrane receptors of the integrin family through a multi-molecular complex of junctional plaque proteins. Some of the constituents of focal adhesions participate in the structural link between membrane receptors and the actin cytoskeleton, while others are signalling molecules, including different protein kinases and phosphatases, their substrates, and various adapter proteins. Integrin signaling is dependent upon the non-receptor tyrosine kinase activities of the FAK and src proteins as well as the adaptor protein functions of FAK, src and Shc to initiate downstream signaling events. These signalling events culminate in reorganization of the actin cytoskeleton; a prerequisite for changes in cell shape and motility, and gene expression. Similar morphological alterations and modulation of gene expression are initiated by the binding of growth factors to their respective receptors, emphasizing the considerable crosstalk between adhesion- and growth factor-mediated signalling.

Steps of the pathway (the order is not curated; it follows the arrows of the diagram):
1. Diap1 (Diaph1) -> Actb (dashed line)
2. Src -> +p
3. Ilk is linked to Parvb
4. Ilk is linked to Pxn
5. Parvb is linked to Actb
6. Pxn is linked to Tln1
7. Tln1 is linked to Vcl
8. Vcl is linked to Actn1
9. Actn1 is linked to Zyx
10. Ptk2 -> Farp2
11. Ptk2 -> Pxn
12. Ptk2 -> Capn1 (dashed line)
13. Ptk2 -> Bcar1
14. Ptk2 -> +p
15. Ptk2 -> Grb2
16. Capn1 is linked to Tln1
17. Grb2 -> Sos1
18. Sos1 -> Ha-Ras (Hras)
19. Fyn -> Bcar1
20. Fyn -> Shc1
21. Shc1 -> Grb2
22. Rac2 -> Pak3
23. PIP3 -> Vav1
24. Rapgef1 -> Rap1a
25. Rap1a -> Mapk9
26. Myl6 -> Actb
27. Rhob -> Rock1
28. Rhob -> Pip5k1c
29. Rock2 is linked to Ppp1r12a
30. Ppp1r12a is linked to Ppp1r12a
31. Mylk -> +p
32. ITGB -> Src
33. ITGB -> PKC
34. ITGB -> Ptk2
35. ITGB is linked to Cav (Cav1)
36. PKC -> Ptk2
37. Gsk3b -| +p
38. Pten -| -p
39. Cdc42 -> Actg1 (dashed line)
40. Cdc42 -> Pak1
41. Cdc42 -> Rac1 (dashed line)
42. Rac1 -> Actg1 (dashed line)
43. Rac3 -> Mapk8 (dashed line)
44. Pak7 (Pak5) -> RAF
45. Pak7 (Pak5) -> MEK
46. MEK -> +p
47. Crk -> Dock1
48. Jun -> DNA
49. Rap1b -> Braf
50. Braf -> MEK
51. Elk1 -> DNA
52. Araf -| Bad
53. Mapk12 -> Bcl2
54. +p -| Bad

Also drawn, without a connecting line: Rhoa; Chad; Col1a2; Lamc2; LOC235580; Col11a1; Comp; Reln; Lamc3; Vasp; Mylk2; Col11a2; Fn1; Spp1; Tnn; Flna; Col2a1; Ibsp; Thbs1; Col5a3; Col3a1; Lama1; Thbs2; Tnxb; Col4a1; Lama2; Thbs3; Col4a6; Col4a2; Lama3; Thbs4; Akt1; Col4a4; Lama4; Tnc; Col5a1; Lama5; Tnr; Akt3; Col5a2; Lamb1; Vtn; Col6a2; Lamb2; Vwf; Col1a1; Lamb3; Lamc1; Cav2; Cav3; Pak2; Pik3ca; Pik3r1; Ccnd1; Pik3cb; Pik3r2; Ccnd2; Pak4; Pik3cd; Pik3r4; Ccnd3; Pak6; Pik3cg; Pik3r5; Egf; Pdgfc; Blk; Igf1r; Srms; Crk1 (Mapk14); Figf (Vegfd); Pdgfd; Egfr; Kdr; Txk; Hgf; Pgf; Erbb2; Met; Tesk2; Igf1; Vegfa; Fgr; Pdgfra; Styk1; Birc2; Pdgfa; Vegfb; Flt1; Pdgfrb; Tnk2; Pdgfb; Vegfc; Hck; Ptk6; Tnk1; Shc3; Birc4 (Xiap); Raf1; Map2k1; Mapk1; Braf; Map2k2; Mapk4; Map2k3; Mapk6; Map2k5; Mapk7; Pelo; Itga7; Itgae; Itgb1; Itgb7; Map2k6; Itga2 (Itga2b); Itga8; Itgad; Itgb2; Itgb8; Sepp1 (Selenop); Itga3; Itga9; Itgal; Itgb3; Itga4; Itga10; Itgam; Itgb4 (Slc16a7); Itga5; Itga11; Itgav; Itgb5; Itga6; Itga2b; Itgax; Itgb6

Gene products (190): Thbs4, Tnr, Vtn, Vwf, Lamc1, Col5a3, Egf, Vegfd, Hgf, Igf1, Pdgfa, Pgf, Pelo, Itga7, Itgam, Itgb1, Itgb2, Slc16a7, Itgb6, Itgb7, Rap1a, Rap1b, Shc1, Shc3, Zyx, Cav1, Cav3, Fyn, Grb2, Src, Ilk, Cav2, Actn1, Chad, Col2a1, Col3a1, Col4a1, Col4a4, Col5a1, Col1a1, Col1a2, Fn1, Ibsp, Lamc2, Reln, Spp1, Blk, Egfr, Erbb2, Fgr, Flt1, Hck, Igf1r, Met, Pdgfra, Pdgfrb, Srms, Txk, Tesk2, Tnk2, Araf, Mapk7, Map2k5, Map2k6, Mapk12, Mapk1, Mapk6, Map2k2, Map2k3, Map2k1, Ptk2, Arhgap5, Rhob, Pxn, Capn1, Rhoa, Pdpk1, Akt1, Akt2, Rock1, Rock2, Pip5k1c, Mylk2, Actb, Actg1, Gsk3b, Pik3r1, Pik3r2, Pik3cb, Pten, Rac1, Rac2, Pak1, Pak3, Pak2, Pdgfc, Vegfa, Vegfb, Vegfc, Bcar1, Crk, Rapgef1, Cdc42, Bad, Bcl2, Birc2, Birc3, Xiap, Mapk9, Jun, Ccnd1, Ccnd2, Col11a1, Col11a2, Col4a2, Col5a2, Col6a2, Comp, Lama1, Lama2, Lama3, Lama4, Lama5, Lamb1, Lamb2, Lamb3, Thbs1, Thbs2, Thbs3, Tnc, Col4a6, Tnxb, Tnn, Lamc3, Pdgfd, Pdgfb, Kdr, Ptk6, Styk1, Tnk1, Itgb8, Itgb5, Itgb3, Itgae, Itgav, Itgal, Itgad, Itgax, Itga8, Itga9, Itga10, Itga11, Itga2b, Itga6, Itga5, Itga4, Itga3, Farp2, Flna, Tln1, Pik3ca, Pik3cd, Pik3cg, Pik3r5, Pik3r4, Mapk8, Ccnd3, Ctnnb1, Myl6, Diaph1, Sos1, Mapk14, Hras, Parvb, Vcl, Vasp, Dock1, Raf1, Braf, Selenop, Mapk4, Elk1, Rac3, Vav1, Akt3, Ppp1r12a, Mylk, Pak4, Pak6, Pak5

Diagram labels: Regulation of; Cell Motility; ECM-receptor interactions; actin cytoskeleton; Stress Fiber/FA; formation; Actin; Polymerization; PIP2; Filopodia; Lamellipodia; FA turnover; Wnt Signaling; Cell Proliferation; Phosphatidylinositiol; signaling system; Cell Cycle; Cytokine-cytokine receptor interactions; DNA; Integrin alpha; Integrin beta
Notes on components:
- Itga7: integrin, alpha 7
- Itgam: integrin, alpha M
- Itgb1: integrin, beta 1
- Itgb2: integrin, beta 2
- Itgb6: integrin, beta 6
- Itgb7: integrin, beta 7
- Rap1a: RAP1A; RAP1A member of RAS oncogene family
- Rap1b: RAP1B; RAP1B member of RAS oncogene family
- Shc1: SHC1; SHC (Src homology 2 domain containing) transforming protein 1
- Shc3: SHC3; neuronal Sh
- Cav (Cav1): CAV1; caveolin 1 caveolae protein 22kD
- Cav3: CAV3; caveolin 3
- Fyn: FYN; FYN oncogene related to SRC FGR YES [EC:2.7.1.112]
- Grb2: GRB2; growth factor receptor-bound protein 2
- Src: SRC; v-src sarcoma (Schmidt-Ruppin A-2) viral oncogene homolog (avian) [EC:2.7.1.112]
- Ilk: ILK; integrin-linked kinase [EC:2.7.1.-]
- Cav2: CAV2; caveolin 2
- Actn1: actinin, alpha 1
- Chad: chondroadherin
- Col2a1: collagen, type II, alpha 1
- Col3a1: collagen, type III, alpha 1
- Col4a1: collagen, type IV, alpha 1
- Col4a4: collagen, type IV, alpha 4
- Col5a1: collagen, type V, alpha 1
- Col1a1: collagen, type I, alpha 1
- Fn1: fibronectin 1
- Ibsp: integrin-binding sialoprotein
- Lamc2: laminin, gamma 2
- Spp1: secreted phosphoprotein 1
- Blk: BLK proto-oncogene, Src family tyrosine kinase
- Egfr: epidermal growth factor receptor
- Erbb2: v-erb-b2 avian erythroblastic leukemia viral oncogene 2
- Fgr: FGR proto-oncogene, Src family tyrosine kinase
- Flt1: FMS-related tyrosine kinase 1
- Hck: hemopoietic cell kinase
- Igf1r: insulin-like growth factor 1 receptor
- Met: MET proto-oncogene, receptor tyrosine kinase
- Pdgfra: platelet derived growth factor receptor, alpha polypeptide
- Pdgfrb: platelet derived growth factor receptor, beta polypeptide
- Srms: src-related kinase lacking C-terminal regulatory tyrosine and N-terminal myristylation sites
- Txk: TXK tyrosine kinase
- Tesk2: testis-specific kinase 2
- Tnk2: tyrosine kinase, non-receptor, 2
- Araf: ARAF1; v-raf murine sarcoma 3611 viral oncogene homolog 1 [EC:2.7.1.-]
- Mapk7: MAPK7; mitogen-activated protein kinase 7 [EC:2.7.1.-
- Map2k5: MAP2K5; mitogen-activated protein kinase kinase 5 [EC:2.7.1.-]
- Map2k6: MAP2K6; mitogen-activated protein kinase kinase 6 [EC:2.7.1.-
- Mapk12: MAPK12; mitogen-activated protein kinase 12 [EC:2.7.1.-]
- Mapk1: MAPK1; mitogen-activated protein kinase 1 [EC:2.7.1.-]
- Mapk6: MAPK6; mitogen-activated protein kinase 6 [EC:2.7.1.-]
- Map2k2: MAP2K2; mitogen-activated protein kinase kinase 2 [EC:2.7.1.-]
- Map2k3: MAP2K3; mitogen-activated protein kinase kinase 3 [EC:2.7.1.-]
- Map2k1: MAP2K1; mitogen-activated protein kinase kinase 1 [EC:2.7.1.-]
- Ptk2: PTK2; PTK2 protein tyrosine kinase 2 [EC:2.7.1.112
- Arhgap5: Rho GTPase activating protein 5
- Rhob: ras homolog family member B
- Capn1: calpain 1, (mu/I) large subunit
- Rhoa: ras homolog family member A
- Pdpk1: 3-phosphoinositide dependent protein kinase-1
- Akt1: v-akt murine thymoma viral oncogene homolog 1
- Akt2: v-akt murine thymoma viral oncogene homolog 2
- Rock1: Rho-associated coiled-coil containing protein kinase 1
- Rock2: Rho-associated coiled-coil containing protein kinase 2
- Pip5k1c: phosphatidylinositol-4-phosphate 5-kinase, type I, gamma
- Mylk2: myosin light chain kinase 2
- Actg1: actin, gamma 1
- Gsk3b: glycogen synthase kinase 3 beta
- Pik3r1: phosphoinositide-3-kinase, regulatory subunit 1
- Pik3r2: phosphoinositide-3-kinase, regulatory subunit 2 (beta)
- Pik3cb: phosphatidylinositol-4,5-bisphosphate 3-kinase, catalytic subunit beta
- Pten: phosphatase and tensin homolog
- Rac1: ras-related C3 botulinum toxin substrate 1
- Rac2: ras-related C3 botulinum toxin substrate 2 (rho family, small GTP binding protein Rac2)
- Pak1: p21 protein (Cdc42/Rac)-activated kinase 1
- Pak3: p21 protein (Cdc42/Rac)-activated kinase 3
- Pak2: p21 protein (Cdc42/Rac)-activated kinase 2
- Pdgfc: platelet derived growth factor C
- Vegfa: vascular endothelial growth factor A
- Vegfb: vascular endothelial growth factor B
- Vegfc: vascular endothelial growth factor C
- Bcar1: breast cancer anti-estrogen resistance 1
- Crk: v-crk avian sarcoma virus CT10 oncogene homolog
- Rapgef1: Rap guanine nucleotide exchange factor
- Cdc42: cell division cycle 42
- Bad: BCL2-associated agonist of cell death
- Bcl2: B-cell CLL/lymphoma 2
- Birc2: baculoviral IAP repeat-containing 2
- Birc3: baculoviral IAP repeat-containing 3
- Birc4 (Xiap): X-linked inhibitor of apoptosis, also known as Birc4, Api3, riap3
- Mapk9: mitogen-activated protein kinase 9
- Jun: jun proto-oncogene
- Col11a1: collagen, type XI, alpha 1
- Col5a2: collagen, type V, alpha 2
- Col6a2: collagen, type VI, alpha 2
- Lama3: laminin, alpha 3
- Lama4: laminin, alpha 4
- Lama5: laminin, alpha 5
- Lamb2: laminin, beta 2
- Lamb3: laminin, beta 3
- Thbs1: thrombospondin 1
- Thbs2: thrombospondin 2
- Thbs3: thrombospondin 3
- Col4a6: collagen, type IV, alpha 6
- LOC235580: unknown gene product, LOC235580 was replaced by Col6a4 collagen, type VI, alpha 4 (M. musculus), Gene ID: 68553, updated on 17-Mar-2015
- Pdgfd: platelet derived growth factor D
- Pdgfb: platelet-derived growth factor beta polypeptide
- Kdr: kinase insert domain receptor
- Itgb5: integrin, beta 5
- Itgb3: integrin, beta 3
- Itgae: integrin, alpha E
- Itgav: integrin, alpha V
- Itgal: integrin, alpha L
- Itgad: integrin, alpha D
- Itga8: integrin, alpha 8
- Itga9: integrin, alpha 9
- Itga2b: integrin, alpha 2B
- Itga6: integrin, alpha 6
- Itga2 (Itga2b): integrin, alpha 2B
- Flna: filamin A, alpha
- Pik3ca: phosphatidylinositol-4,5-bisphosphate 3-kinase, catalytic subunit alpha
- Mapk8: mitogen-activated protein kinase 8
- Sos1: SOS1; son of sevenless homolog 1 (Drosophila)
- Crk1 (Mapk14): mitogen activated protein kinase 14, synonym: Mapk14, RK; Hog; p38; CRK1; CSBP; Exip; Mxi2; CSPB1; Csbp1; Csbp2; Prkm14; Prkm15; Sapk2A; p38Hog; p38alpha
- Ha-Ras (Hras): Harvey rat sarcoma virus oncogene, also known as H-ras, HRAS1, c-H-ras
- Vcl: VCL; vinculin
- Vasp: VASP; vasodilator-stimulated phosphoprotein
- Dock1: DOCK1; dedicator of cyto-kinesis
- Raf1: RAF1; v-raf-1 murine leukemia viral oncogene homolog 1 [EC:2.7.1.-]
- Braf: BRAF; v-raf murine sarcoma viral oncogene homolog B1 [EC:2.7.1.-]
- Braf: B-Raf proto-oncogene, serine/threonine kinase
- Sepp1 (Selenop): SEPP1; selenoprotein P plasma
- Mapk4: MAPK4; mitogen-activated protein kinase 4 [EC:2.7.1.-]
- Elk1: ELK1, member of ETS oncogene family
- Rac3: also known as LOC688319, ras-related C3 botulinum toxin substrate 3 (rho family, small GTP binding protein Rac3)
- Vav1: vav 1 guanine nucleotide exchange factor
- Akt3: v-akt murine thymoma viral oncogene homolog 3
- Ppp1r12a: protein phosphatase 1, regulatory subunit 12A
References:
- Lee JW et al. (2004) Mitogenic signal transduction by integrin- and growth factor receptor-mediated pathways. Mol Cells. PMID 15179030
- Danen EH et al. (2001) Fibronectin, integrins, and growth control. J Cell Physiol. PMID 11573199
- Berman AE et al. (2003) Integrins: structure and signaling. Biochemistry (Mosc). PMID 14756624
- Guo W et al. (2004) Integrin signalling during tumour progression. Nat Rev Mol Cell Biol. PMID 15459662
- Petit V et al. (2000) Focal adhesions: structure and dynamics. Biol Cell. PMID 11229600
- Stupack DG et al. (2002) Get a ligand, get a life: integrins, signaling and cell survival. J Cell Sci. PMID 12235283
- Parsons JT (2003) Focal adhesion kinase: the first ten years. J Cell Sci. PMID 12640026
- Mitra SK et al. (2005) Focal adhesion kinase: in command and control of cell motility. Nat Rev Mol Cell Biol. PMID 15688067
- Comoglio PM et al. (2003) Interactions between growth factor receptors and adhesion molecules: breaking the rules. Curr Opin Cell Biol. PMID 14519391
- Schlaepfer DD et al. (2004) Multiple connections link FAK to cell motility and invasion. Curr Opin Genet Dev. PMID 15108811
- Burridge K et al. (2004) Rho and Rac take center stage. Cell. PMID 14744429
- Schmitz AA et al. (2000) Rho GTPases: signaling, migration, and invasion. Exp Cell Res. PMID 11082269
- Vanhaesebroeck B et al. (2000) The PI3K-PDK1 connection: more than just a road to PKB. Biochem J. PMID 10698680
- Nicholson KM et al. (2002) The protein kinase B/Akt signalling pathway in human malignancy. Cell Signal. PMID 11882383
- Oloumi A et al. (2004) Regulation of E-cadherin expression and beta-catenin/Tcf transcriptional activity by the integrin-linked kinase. Biochim Biophys Acta. PMID 15053919
- Turner CE (2000) Paxillin and focal adhesion signalling. Nat Cell Biol. PMID 11146675
- Hlobilkova A et al. (2003) The mechanism of action of the tumour suppressor gene PTEN. Biomed Pap Med Fac Univ Palacky Olomouc Czech Repub. PMID 15034601